Source: MetaCyc pathway diagram

Processes:
1. glycerol + ATP <=> sn-glycerol 3-phosphate + H+ + ADP
   catalysed by: GlpK2; glycerol kinase; GlpK1; GlpK (needs or is activated by ATP, Mg2+) (inhibited by Crr, ADP, β-D-fructose 1,6-bisphosphate, adenylyl-imidodiphosphate, sn-glycerol 3-phosphate, 5'-[p-(fluorosulphonyl)benzoyl]adenosine)
2. an electron-transfer quinone + sn-glycerol 3-phosphate => an electron-transfer quinol + DHAP
   catalysed by: mGPDH (needs or is activated by Ca2+, FAD); glycerol-3-phosphate dehydrogenase [mitochondrial membrane part]

This is the pathway glycerol degradation I

Identifier: PWY-4261
